Caption: The Oxidative phosphorylation pathway in Giardia. Only proteins with similarity to enzymes in Complex I and Complex V (ATP synthase) were found in Giardia. Key as for , except that the blue enzyme boxes indicate the enzyme has registered in KEGG but was shown in their map of Giardia metabolic pathways. The template image was downloaded from KEGG.
Paper: Reconstruction of Sugar Metabolic Pathways of Giardia lamblia . Jian Han, et al. Int J Proteomics. 2012;2012:980829. PMC3483818, F4
Pathway figure: The Oxidative phosphorylation pathway in Giardia
